probable aminotransferase (PA3659); also called dapC

Organism: Pseudomonas aeruginosa PAO1
Location: Cytoplasmic
General function: biosynthetic process, lysine biosynthetic process via diaminopimelate
Specific function: catalytic activity, pyridoxal phosphate binding, succinyldiaminopimelate transaminase activity

Gene Ontology:
Function: catalytic activity; pyridoxal phosphate binding; succinyldiaminopimelate transaminase activity
Process: biosynthetic process; lysine biosynthetic process via diaminopimelate